The diverse intestinal innate immune pathway responses induced by non-S INDEL and S INDEL PEDV strain in weaned (A) and suckling (B) piglets
The role of innate immune responses against two strains of PEDV (S INDEL and non-S INDEL) in newborn and weaned piglets inoculated by combined orogastric and intranasal routes. C. López-Figueroa, et al. Front Immunol. 2025;16(NA). PMC12206634, F10

Proposed model for the diverse intestinal innate immune pathway responses induced by non-S INDEL and S INDEL PEDV strain in weaned (A) and suckling (B) piglets. The intestinal transcription pattern in weaned piglets is similar for both PEDV strains, whereas in suckling piglets, it differs between the non-S INDEL and S INDEL strains. In weaned piglets (A), the PRRs involved in PEDV recognition include TLR3, TLR7/8, RIG-I/MDA5, and NLRP3. The primary APs involved in the recognition of PEDV infection through TLRs and RIG-I pathways are TRIM25/MAVS/IPS-1, TRAF6, and TBK1. These APs activate key TFs like IRFs and NF-κB, which drive the transcription of antiviral genes and proinflammatory cytokines. IFN I and III synthesis in response to PEDV infection is mainly controlled by IRF7, IRF1, and NF-κB, with minimal involvement from IRF3, a crucial early regulator of type I IFNs. As a result, numerous ISGs are overexpressed through the JAK-STAT/IRF9 signaling pathway, along with other key ISGs and proinflammatory regulators like STAT3 and SOCS1. The primary drivers of proinflammatory responses to PEDV are NF-κB, IRF5, and IL-1β-mediated NLRP3 inflammasome activation, which also control the pyroptosis cell death pathway via CASP-1 overexpression. Key regulators of cell survival, including MAPKs and the transcription factor AP-1, are also overexpressed following PEDV infection. Most of these pathways are activated in infected enterocytes of suckling piglets (B) exposed to the non-S INDEL strain (black arrows), whereas they are suppressed in response to the S INDEL strain (red lines). Created with BioRender.com

Possible Homo sapiens genes, matched automatically to the figure's text: NLRP3, MAVS, TRAF3, TRAF2, TRIM25, MX1, ADAR, ISG15, IRF7, MX2
